Organism: Homo sapiens
Category: Signaling

## Proteins
Kv channel-interacting protein 2 (KCNIP2, Q9NS61); Voltage-dependent P/Q-type calcium channel subunit alpha-1A (CACNA1A, O00555); Voltage-dependent L-type calcium channel subunit beta-1 (CACNB1, Q02641); Voltage-dependent calcium channel subunit alpha-2/delta-2 (CACNA2D2, Q9NY47); Cannabinoid receptor 1 (CNR1, P21554); Adenylate cyclase type 4 (ADCY4, Q8NFM4); cAMP-dependent protein kinase type II-beta regulatory subunit (PRKAR2B, P31323); Potassium voltage-gated channel subfamily D member 2 (KCND2, Q9NZV8); Regulating synaptic membrane exocytosis protein 1 (RIMS1, Q86UR5); Gamma-aminobutyric acid receptor subunit alpha-1 (GABRA1, P14867); Gamma-aminobutyric acid receptor subunit beta-2 (GABRB2, P47870); Gamma-aminobutyric acid receptor subunit gamma-2 (GABRG2, P18507); Mitogen-activated protein kinase 1 (MAPK1, P28482); Mitogen-activated protein kinase 3 (MAPK3, P27361); Guanine nucleotide-binding protein G(s) subunit alpha isoforms short (GNAS, P63092)

## Compounds and other labels in the diagram
Calcium; Chloride ion; Inhibition; Tetrahydrocannabinol; γ-Aminobutyric acid

## Description
The main psychoactive component in cannabis, △9-tetrahydrocannabinol (THC), acts on CB1 receptors in the brain located on synaptic terminals. THC, whose 3D structure closely resembles that of the endogenous cannabinoid anandamide, acts as a partial agonist on these receptors. Several behavioural effects of cannabis are feelings of euphoria, relaxation, lack of concentration,and altered time perception, while physiological effects range from increased appetite to rapid changes in heart rate. The mechanism of action of THC works through the activation CB1, which inhibits adenylate cyclase and lowers levels of cyclic AMP in the cell. This further inhibits protein kinase A complex, which affects regulating synaptic membrane exocytosis protein through an as yet unknown mechanism. This regulating protein is responsible for the release of GABA or ɣ-aminobutyric acid by exocytosis from the inhibitory terminal of the neuron. GABA is normally released to inhibit and regulate the release of dopamine in the brain. The binding of THC limits the exocytosis of GABA, and so dopamine is able to travel along synapses and bind to receptors. This promotes the well-known euphoric effects of cannabis. The activated CB1 receptor also interacts with its normal physiological targets, activating both MAPK and potassium channels and inhibiting calcium channels. These interactions and their physiological downstream effects are responsible for the numerous side effects associated with cannabis such as lack of concentration and impaired learning. The sustained effects of THC can be explained by the ability of CB1 receptors to influence long term plasticity in the brain.

## References
PMID 10368032, PMID 23408483

Pathway: THC on CB1 (PW124119)